A KEGG ortholog group

[Pathways]
Viral genome structure (map03230)
Viral replication (map03240)
Virion - Enterovirus (map03263)

[Functional classification]
KEGG Orthology (KO) > Brite Hierarchies > Protein families: metabolism > Peptidases and inhibitors
KEGG Orthology (KO) > Brite Hierarchies > Viral protein families > Viral proteins
Enzymes > 3. Hydrolases > 3.4  Acting on peptide bonds (peptidases) > 3.4.22  Cysteine endopeptidases > 3.4.22.29  picornain 2A
Peptidases and inhibitors > Cysteine peptidases > Family C3: picornain family
Viral proteins > +ssRNA viruses > Enterovirus

This ortholog is Enterovirus protease 2A.
KEGG ortholog K25293
EC: 3.4.22.29

[References]
Hellen CU et al. Characterization of poliovirus 2A proteinase by mutational analysis: residues required for autocatalytic activity are essential for induction of cleavage of eukaryotic initiation factor 4F polypeptide p220. J Virol 65:4226-31 (1991) PMID:1649327
